MATK (megakaryocyte-associated tyrosine kinase)
Signalling relations curated in SPIKE. Organism: Homo sapiens.

- Upstream: ATM regulates (effect not stated) MATK by phosphorylation [Matsuoka 2007, PMID 17525332]
- Upstream: MYC activates (+) MATK by transcription regulation. MYC putative target genes [Zeller 2006, PMID 17093053]
- Interacts with: SRC (IP) [PMID 16189514]; ERBB2 [PMID 16273093]; EWSR1 (IP) [PMID 16189514, 16713569]; KIT [PMID 10022833]